Organism: Escherichia coli O6:H1 (strain CFT073 / ATCC 700928 / UPEC)

Sub-pathway: NH(3) and pyruvate from D-alanine
Step 1 of 1: D-amino acid dehydrogenase, gene dadA (c1638), UniProt P0A6J6, EC 1.4.99.-
  a D-alpha-amino acid + A + H2O = a 2-oxocarboxylate + AH2 + NH4(+) [RHEA:18125]
  Cofactors: FAD
  Location: Cell inner membrane; Peripheral membrane protein

Pathway: D-alanine degradation (amino-acid degradation) in Escherichia coli O6:H1 (strain CFT073 / ATCC 700928 / UPEC).
